Organism: Desmodium uncinatum (Silverleaf Spanish clover) (Hedysarum uncinatum)

Member: Leucoanthocyanidin reductase, gene LAR, UniProt Q84V83, EC 1.17.1.3
  (2R,3S)-catechin + NADP(+) + H2O = (2R,3S,4S)-leucocyanidin + NADPH + H(+) [RHEA:10616]
  Function: Catalyzes the synthesis of catechin from 3,4-cis-leucocyanidin. Also synthesizes afzelechin and gallocatechin.

Pathway: proanthocyanidin biosynthesis (flavonoid metabolism) in Desmodium uncinatum (Silverleaf Spanish clover) (Hedysarum uncinatum).
